Pathway figure: Proteomic and phosphoproteomic profiling of shammah induced signaling in oral keratinocytes
Paper: Proteomic and phosphoproteomic profiling of shammah induced signaling in oral keratinocytes. Shankargouda Patil, et al. Sci Rep. 2021;11:9397. PMC8087671, F3
Automatic matches of the figure's words to Homo sapiens gene names (unchecked): TNF, RIPK1, ALDH1A3, TRAF2, SPATA2, FADD, CYLD, FAS, TLR4, TLR3, PARP1, H2AX, GPI, PKM, ADH5, USP21, RIPK3, TPI1, BCL2, ZBP1, PFKP, GAPDH, PGK1, BAX, TRPM7, MLKL, GLUL, PYGL, OSM, LDHA, LDHB, GLUD1, NLRP3, CASP1, LOX, IL33, HMGB1

Caption: Chronic shammah treatment alters necroptosis pathway. Kyoto Encyclopedia of Genes and Genomes (KEGG)pathway analysis of downregulated and/or hypophosphorylated proteins (a) downregulated and/or hypophosphorylated proteins showed enrichment of metabolic pathway glycolysis and (b) necroptotic pathway. Proteins color coded in red are enriched in our dataset.
